small nucleolar RNA SNORA9
KEGG ortholog K26324
Symbol: SNORA9, ACA9

## Genes in model organisms
  Homo sapiens (human): SNORA9B, 124900344, 124900498, SNORA9
  Mus musculus (house mouse): Snora9
  Drosophila melanogaster (fruit fly): sncRNA:357
  Rattus norvegicus (rat): Snora9, Snora9b, 120101253
